Curated chemical-gene interactions, Comparative Toxicogenomics Database (part 4 of 21)
Organism: Mus musculus

- Phc2, Phf8, Phrf1, Pidd1, Pigt, Pik3cd, Pik3r4, Pitpnm2, Pkd1l2, Pkp3, Pla2g15, Pla2g2a, Pla2g2c, Pla2g4b, Pla2g5, Plcd3, Plcg2, Plch2, Plekha6, Plekhb1, Plekhg4, Plekhg5, Plk3, Plod3, Pmepa1, Pnpla2, Podn, Polr1b, Polr2l, Pom121, Pomgnt1, Pou3f1, Pou6f1, Plpp1, Ppfibp1, Ppm1h, Ppm1j, Ppp1r27, Pptc7, Prdm16, Prdx4, Prkar1b, Prmt6, Prr30, Prss42, Psmc5, Psrc1, Ptchd1, Pth1r, Ptms, Ptpn7, Ptprf, Ptprr, Ptpru, Ptprv, Qrich2, Rac3, Rad21l, Rap1gds1, Rassf4, Rassf9, Rbbp5, Rbbp6, Rbbp7, Relt, Rep15, Reps2, Ret, Rfng, Rgs16, Rgs19, Rho, Rhoc, Ribc1, Rimkla, Rims4, Carmil2, Rnf10, Rnf114, Rnf123, Rnf166, Rnf180, Rnf186, Rnft2, Rnu7, Rph3a, Rpl36a, Rps4l, Rpusd3, Rs1, Rtl1, Rtl4, Runx3, Rybp, Sbk1, Scgb1c1, Scn10a, Scn4a, Scn5a, Scn8a, Scnn1a, Sct, Sdf4, Sectm1a, Sectm1b, Sema3b, Sema3f, Sephs2, Serinc2, Serpina9, Setd1a, Sez6l2, Sfn, Sgsh, Sh2b3, Sh2d5, Sh3glb1, Shank2, Sirt7, Skint11, Sla2, Slc12a4, Slc12a5, Slc16a7, Slc24a5, Slc25a22, Slc25a29, Slc25a53, Slc26a11, Slc26a6, Slc29a4, Slc2a1, Slc2a7, Slc30a7, Slc8b1, Slitrk5, Smc1a, Smco3, Smox, Smpdl3b, Snora15, Snx18, Soat2, Sox13, Sox6, Spdya, Spen, Spns1, Spo11, Spon1 (PMID 27312807)
- Sppl2c, Sprtn, Srek1ip1, Srgap1, St6galnac2, Stard10, Stat5a, Stt3b, Stx1a, Sumf2, Sun5, Syce1, Sycp2, Syna, Sypl2, Syt1, Syt8, Tacc2, Taf4, Taf7l, Taf9b, Tafa2, Tagln2, Tas1r2, Tas1r3, Tas2r106, Tas2r113, Tas2r120, Tas2r125, Tbc1d10b, Tbc1d16, Tbx19, Tceal5, Tceal9, Tcfl5, Tcl1, Tdrd9, Tekt2, Tent5b, Tesk2, Tex13b, Tex16, Tex19.1, Tex52, Tff1, Tgfb2, Tgm2, Tha1, Them7, Alyref, Thrsp, Timeless, Timm10b, Timm8a1, Tinagl1, Tlr12, Tlr9, Tmc6, Tmc8, Tmcc2, Slc38a12, Tmem121, Tmem164, Tmem179, Tmem185b, Tmem219, Tmem233, Tmem35b, Tmem81, Tmt1a, Tmt1a2, Tmt1a3, Tmtc1, Tmtc4, Tnfrsf25, Tnfrsf9, Tnni1, Tnnt2, Tnrc18, Toe1, Tpd52l2, Tpp1, Traip, Trak1, Trap1a, Trim47, Trim50, Trim63, Trim65, Trim71, Trim80, Trp53rkb, Trp73, Trpc5, Tsc22d3, Tsix, Tspan4, Ttc34, Tuba3a, Tuba3b, Tubb1, Tubb3, Tubgcp2, Nprl2, Ube2d2b, Ubl3, Ubqln2, Ubtf, Ubxn10, Uck2, Unc119b, Urad, Urod, Usp18, Usp19, Usp4, Uts2r, Vangl1, Vps16, Vps18, Vsig8, Wbp11, Wdfy3, Wdr47, Wfdc6b, Wfdc8, Wnk4, Wnt3, Xirp1, Xist, Xkr7, Xkr8, Xpot, Xrcc3, Ybx1, Yrdc, Ywhag, Yy2, Zbp1, Zbtb17, Zbtb18, Zcchc13, Zcchc18, Zcchc3, Zcwpw1, Zfhx3, Zfp105, Zfp316, Zfp334, Zfp46 (PMID 27312807)
- Zfp511, Zfp593, Zfp629, Zfp64, Zfp646, Zfp663, Zfp664, Zfp668, Zfp689, Zfp711, Zfp768, Zfp90, Zfp982, Zfpm1, Zfyve19, Zfyve21, Zg16, Zic5, Zmym6, Zmynd10, Zmynd8, Znhit1, Zp3, Zranb1, Zscan20, Zscan25, Zswim1, Zswim3, Zswim6, Zzz3 (PMID 27312807)
- Fasn, Hmgcr, Srebf1, Srebf2 (PMID 27502578)
- Amh (PMID 33718757)
- Csn2 (PMID 32946892)
- Fggy (PMID 29220483)
- Hoxa10 (PMID 20181937)
- Mest (PMID 29721103)
- Nfe2l2 (PMID 28796629)
- Pparg (PMID 33203037)
- Slc22a12 (PMID 24433282)

The compound affects the methylation of promoter:
- Aacs, Aasdh, Aatf, Acly, Acsbg1, Acsbg2, Acsf3, Acsl1, Acsl3, Acsl5, Acsl6, Acsm2, Acsm3, Acsm4, Acsm5, Acss1, Adnp, Adnp2, Aebp1, Aff4, Alx3, Apc2, Apoe, Arid3a, Arnt, Arrb1, Arsa, Arx, Ascl1, Ascl2, Ash2l, Atf1, Atf3, Atf4, Atf6, Atf6b, Atoh1, Azgp1, Barhl2, Barx1, Batf, Batf2, Batf3, Bcl3, Bcl6, Bcor, Bhlhe40, Bhlhe41, Bmal2, Bnc1, Bst1, Btaf1, Calcoco1, Capn15, Cbfa2t2, Cbfa2t3, Cbfb, Cbl, Cdh1, Cdx1, Cdx4, Cebpe, Cebpg, Cenpb, Cers2, Cers3, Cers4, Cers5, Cers6, Chrac1, Ciita, Cirsr, Cited2, Clock, Cnbp, Cnot8, Cnst, Creb1, Creb3l1, Creb3l2, Creb3l3, Creb3l4, Crebbp, Crebl2, Crebrf, Cripto, Crx, Csrnp2, Ctbp1, Ctcf, Cubn, Cux2, Cxxc1, Dbp, Dbx2, Dlx2, Dlx3, Dlx4, Dlx5, Dmbt1, Dmbx1, Dmrt1, Dmrt3, Dmrta2, Dmrtc2, Dmtf1, Dnmt3a, Dnmt3b, Dr1, Duox1, E2f2, E2f3, E2f4, E2f5, E2f6, E2f8, E4f1, Edf1, Egr1, Egr2, Egr3, Egr4, Elf2, Elf4, Elf5, Elk1, Kcnh8, Elk4, Emx2, En1, En2, Eno1, Eomes, Ep300, Epb41, Epb41l2, Epb41l3, Epb41l4a, Epb41l5, Erf, Erg, Esr1, Esrrb, Esrrg, Ets2, Etv1, Etv2, Etv3, Etv4, Evx2, Ezr (PMID 27334623)
- Farp1, Farp2, Fev, Figla, Fli1, Fmo1, Fmo5, Fos, Fosb, Fosl1, Fosl2, Foxa1, Foxa2, Foxa3, Foxb1, Foxb2, Foxc1, Foxc2, Foxd1, Foxd2, Foxd3, Foxd4, Foxe1, Foxe3, Foxf1, Foxf2, Foxg1, Foxh1, Foxi1, Foxi3, Foxj1, Foxj2, Foxk1, Foxk2, Foxl1, Foxm1, Foxn1, Foxn2, Foxo1, Foxo4, Foxo6, Foxp1, Foxp2, Foxp3, Foxp4, Foxr1, Foxr2, Frmd3, Frmd5, Fubp1, G6pdx, Gabpb1, Gabpb2, Gas7, Gata1, Gata2, Gata3, Gata4, Gata6, Gatad1, Gatad2a, Gatad2b, Gbx1, Gbx2, Gcfc2, Gcm1, Gcm2, Gfra1, Gli1, Gli2, Gmeb1, Gml, Gnb1, Gng11, Gng12, Gng3, Gng8, Gngt1, Gngt2, Gopc, Grhl2, Gsc, Gsc2, Gsx1, Gsx2, Gtf2h2, Gtf2h3, Gtf2h4, Gtf2i, Gtf2ird1, H6pd, Hand1, Hand2, Hcfc1, Hcls1, Hdac1, Hdac2, Hdac4, Hdac5, Hdx, Hes1, Hes6, Hesx1, Hey2, Hhex, Hif1a, Hif3a, Hinfp, Hira, Hlf, Hlx, Hmg20a, Hmg20b, Hmga1, Hmga2, Hmgcr, Hmx1, Hmx2, Hnf1a, Hnf4g, Hnrnpab, Hnrnpd, Homez, Hopx, Hoxa10, Hoxa11, Hoxa2, Hoxa3, Hoxa4, Hoxa9, Hoxb1, Hoxb13, Hoxb2, Hoxb3, Hoxb5, Hoxb6, Hoxb7, Hoxb9, Hoxc12, Hoxc13, Hoxc4, Hoxc5, Hoxc8, Hoxd1, Hoxd11, Hoxd12, Hoxd13, Hoxd3, Hoxd9, Hr (PMID 27334623)
- Hsf2, Hsf5, Ikzf4, Irf2, Irf4, Irf5, Irf6, Irf7, Irf9, Irx2, Irx3, Irx4, Irx5, Irx6, Isl2, Jdp2, Jun, Junb, Jund, Jup, Kat7, Kdm1a, Kdm5a, Kdm5b, Klf1, Klf11, Klf12, Klf16, Klf17, Klf4, Klf5, Klf9, Kmt2a, Kmt2d, L3mbtl1, Lbx1, Lcor, Lef1, Lhx1, Lhx2, Lhx5, Lhx6, Lhx9, Lmo1, Lmo4, Lmx1a, Lmx1b, Lonp1, Lztr1, Lzts1, Mafa, Mafb, Maff, Mafg, Mcm2, Me1, Tcf12, Mef2b, Mef2d, Meis1, Meis2, Meox2, Mesp2, Mga, Mitf, Mixl1, Mlh3, Mllt10, Mlx, Mlxipl, Mmp14, Mnx1, Mrpl28, Msc, Msh2, Msh3, Msl3, Msrb2, Msx1, Msx2, Mta1, Mta2, Mta3, Mxd1, Mybl2, Myc, Mycl, Mycn, Myf5, Myf6, Mynn, Myod1, Myog, Mypop, Myrf, Myt1, Myt1l, Ncor1, Ndufaf5, Neurod1, Neurod2, Neurog1, Neurog2, Neurog3, Nfatc1, Nfatc3, Nfatc4, Nfe2, Nfe2l1, Nfe2l2, Nfe2l3, Nfia, Nfil3, Nfix, Nfkb2, Nfx1, Nfxl1, Nfyc, Nkx1-2, Nkx2-1, Nkx2-3, Nkx2-4, Nkx2-5, Nkx2-6, Nkx3-1, Nkx3-2, Nkx6-1, Noct, Notch1, Noto, Npas1, Npas2, Nr0b1, Nr0b2, Nr1d2, Nr1h2, Nr1h3, Nr1h4, Nr1i3, Nr2c2, Nr2e1, Nr2f1, Nr2f2, Nr2f6, Nr3c1, Nr4a1, Nr4a2, Nr4a3, Nr5a1, Nr5a2, Nr6a1 (PMID 27334623)
- Nrk, Nrl, Numb, Olig2, Onecut1, Onecut2, Onecut3, Orc2, Orc3, Orc4, Orc5, Osbpl5, Osr2, Otp, Otx1, Ovol2, Pa2g4, Pax2, Pax3, Pax4, Pax5, Pax6, Paxbp1, Pcgf2, Pcgf6, Pcsk9, Peg3, Pgr, Phf1, Phf5a, Phox2a, Phtf1, Pif1, Pitx1, Pitx3, Plag1, Plagl2, Plaur, Plg, Pole4, Pot1a, Pou1f1, Pou2f1, Pou2f2, Pou2f3, Pou3f1, Pou3f2, Pou3f3, Pou4f1, Pou4f2, Pou4f3, Pou5f1, Pou6f1, Ppard, Pparg, Prdm1, Prdm16, Prdm5, Prnp, Prop1, Prox1, Prrx1, Prrx2, Ptf1a, Ptpn4, Pttg1, Pura, Purb, Rag1, Rara, Rarg, Rb1, Rbck1, Rbpj, Rbpjl, Rcan1, Rcor2, Rel, Rela, Rere, Rexo4, Rfx1, Rfx3, Rfx5, Rfx6, Rfxank, Rfxap, Rgs19, Rgs9, Rlf, Rnf10, Rnf4, Rorc, Runx1t1, Runx2, Runx3, Rxra, Rxrg, Sall2, Satb1, Satb2, Scmh1, Scrt1, Scube1, Sebox, Sim1, Sim2, Sin3a, Six1, Six2, Six3, Six4, Six5, Six6, Slc27a1, Slc27a2, Slc27a4, Slc27a5, Slc27a6, Slc30a9, Smad1, Smad2, Smad3, Smad4, Smad5, Smad6, Smad7, Smad9, Smg6, Snai3, Snapc2, Snapc5, Sox1, Sox14, Sox18, Sox2, Sox21, Sox4, Sox6, Sox7, Sox9, Sp1, Sp140, Sp4, Spdef, Spen, Spic, Srebf1, Srebf2, Srf (PMID 27334623)
- St14, St18, Stat1, Stat2, Stat3, Stat4, Stat5a, Stat5b, Stat6, Stn1, Strn3, Suclg1, Suclg2, Sytl1, Sytl2, Tada2a, Tada3, Taf10, Taf13, Taf2, Taf5, Taf5l, Taf6, Taf9, Tal1, Tamm41, Tardbp, Tbl1x, Tbl1xr1, Tbp, Tbr1, Tbx15, Tbx18, Tbx2, Tbx20, Tbx22, Tbx4, Tbx5, Tbx6, Tceal1, Tcf19, Tcf25, Tcf4, Tcf7l1, Tead1, Tead3, Tef, Terf2, Terf2ip, Tert, Tfap2a, Tfap2d, Tfap2e, Tfap4, Tfcp2, Tfcp2l1, Tfdp2, Tfe3, Tfeb, Tgif1, Tgif2lx1, Thra, Thrb, Tinf2, Tlx1, Tlx2, Tomm22, Tomm7, Tomm70a, Trerf1, Trim24, Trp63, Trp73, Trps1, Tsc22d1, Tsc22d3, Tsc22d4, Tshz1, Tshz2, Tsn, Tsnax, Tspyl2, Tulp4, Twist1, Txnrd1, Txnrd3, Ubp1, Umod, Uncx, Usf1, Usp8, Vav1, Vax1, Vax2, Vsx1, Wdfy3, Wnt1, Wnt5a, Wt1, Xbp1, Xrcc5, Xrcc6, Ybx1, Ybx3, Yeats4, Yy1, Zbtb16, Zbtb17, Zbtb18, Zbtb38, Zbtb48, Zbtb7b, Zc3h8, Zeb2, Zfhx3, Zfhx4, Zfp105, Zfp110, Zbtb35, Zfp148, Zfp174, Zfp202, Zfp213, Zfp217, Zfp219, Zfp236, Zfp24, Zfp263, Zfp367, Zfp369, Zfp36l1, Zfp36l2, Zfp37, Zfp423, Zfp444, Zfp446, Zfp449, Zfp639, Zfp711, Zfp719, Zfp819, Zglp1, Zhx1, Zhx2, Zhx3, Zic1, Zic3, Zkscan1, Zkscan14, Zkscan16 (PMID 27334623)
- Zkscan17, Zkscan2, Zkscan4, Zkscan5, Zkscan6, Zkscan8, Zranb2, Zscan12, Zscan2, Zscan20, Zscan21, Zscan25, Zscan26, Zw10 (PMID 27334623)
- Jak2, Tmem238 (PMID 27824486)
- Casq2 (PMID 23418087)
- Igf2 (PMID 23593014)

The compound results in increased methylation of promoter:
- A2m, A2ml1, Aadacl3, Abraxas2, Acad10, Acmsd, Acod1, Acot7, Acoxl, Acsf3, Acsm1, Actb, Actbl2, Ada, Adam6a, Adig, Adss1, Agbl4, Agt, Aldoa, Alx1, Amhr2, Ankrd33, Ap4e1, Ap5s1, Ap5z1, Apcs, Apmap, Arap1, Arfgef2, Arhgef19, Arl16, Arl6ip1, Asap3, Atg7, Atn1, Atp1a2, Atp2a1, Atp5f1b, Atp5me, Aurka, Bcas1, Bcl2a1c, Bcl2l11, Bco1, Bend5, Bet1l, Bhlha15, Bloc1s1, Blvra, Bmal1, Bmf, Bmp8b, Bola2, Bpifa1, Bpifb1, Bpifb5, Bpifb6, Bpifb9a, Bpifb9b, Brap, Brca1, Brsk2, Btbd17, Btg2, C1qa, C1qc, C1ql1, C1qtnf1, Cacna1c, Calb2, Calca, Camk1g, Cand1, Ca6, Cass4, Cavin3, Cbx4, Cbx8, Dnaaf19, Ccdc60, Ccl26, Ccr9, Cd101, Cd244a, Cd300c, Cd300ld4, Cd300ld5, Cd46, Cd59a, Cdh11, Cdh13, Cdipt, Cdk18, Cela1, Cenpx, CES2, Ces2a, Ces2e, Ces2f, Chid1, Cibar2, Cimap1a, Cit, Cited4, Clca2, Clec9a, Clip2, Clstn3, Cmtm2a, Cnp, Col6a6, Cpne4, Crip2, Crispld2, Crybb1, Crybb3, Cryz, Csgalnact2, Csrp2, Cst11, Cst13, Cst5, Cst7, Cstf1, Ctdspl2, Ctf2, Cwc27, Cyp2e1, Cyp3a25, Cyp3a41a, Cyp3a41b, Cyp3a44, Cyp3a57, Cyp4a10, Cyp4a12a, Cyp4a12b, Cyp4a29, Cyp4a32, Cyp8b1, Cyth1, Dbi, Ddias, Defb22, Dhx38, Dio1, Dmbt1, Dnajb4, Dnase2b, Dock3 (PMID 27312807)
- Dusp12, Dusp7, Dvl1, Edc4, Eef1a2, Efcab14, Eftud2, Eif3c, Eif6, Elf5, En1, Epha8, Ephb1, Ephx4, Eps8l2, Ern1, Esm1, Extl1, Eya3, Faap100, Fam110d, Far1, Far2, Fbn1, Fbrsl1, Fbxl9, Fbxo2, Fbxo31, Fbxo44, Fbxw20, Fbxw14, Fcamr, Fcrlb, Fhod1, Fibin, Fmo2, Fnd3c2, Foxk1, Fscn2, Fsip1, Fubp1, Gask1a, Gast, Gdf5, Ghrl, Gjb3, Glb1, Glrx5, Glycam1, Gna12, Gnas, Gnasas1, Gnat1, Gnb1, Gosr2, Gpat2, Gpc2, Gpr142, Gpr146, Gpr173, Gpr26, Gpr3, Gpr61, Gpr84, Grm7, Gsg1, Gstm2, Gstm7, Gvin1, Hbb-y, Hexd, Hgs, Higd1b, Hnrnpf, Hoxc12, Hp1bp3, Hsd11b1, Hsd11b2, Hsd17b13, Hspg2, Htr1a, Htr1d, Icam2, Id3, Ifitm2, Igsf21, Igsf8, Il18bp, Il1rapl2, Il34, Il4ra, Ipp, Drc10, Iqck, Irf6, Itga5, Itga7, Itga9, Itgax, Itln1, Itpk1, Itpka, Jph3, Kap, Katnal1, Kazn, Kcna10, Kcna5, Kcnc4, Kcnip3, Kcnj10, Kcnmb4, Kcnq1, Kdm8, Khdrbs1, Kir3dl1, Kir3dl2, Klra17, Klrb1b, Klri2, Knop1, Krt6a, Krt75, Krt76, Krt85, Krtap5-1, Krtap5-2, Krtap5-5, Lat2, Lbp, Lgals3bp, Lmtk2, Lpcat2b, Lpin3, Lrif1, Lrrc45, Ly9, Macf1, Magea1, Magea5, Magea8, Mageb16-ps1, Mageb3, Magee2, Map1lc3b, Mark3, Mbnl2, Mgat4c, Mgat5b, Mical3 (PMID 27312807)
- Mif4gd, Mknk1, Mmab, Mmd2, Mob2, Mob3c, Mpl, Mrc2, Mst1, Mst1r, Mutyh, Mvk, Myef2, Myl3, Myl6, Myl6b, Myo1a, Myoc, Nadk, Nbr1, Ndufa9, Ngf, Nit1, Nme6, Nol4l, Npff, Nphp3, Nploc4, Nr4a1, Nrn1l, Nrp1, Nsfl1c, Nxph4, Oas1a, Oas1h, Oas2, Oat, Ogfod3, OLR1088, Oog2, Oog3, Or10a3, Or10a3b, Or10a3n, Or10a4, Or10a48, Or10a49, Or10a5, Or10aa3, Or10ab5, Or10ak11, Or10ak12, Or10ak13, Or10ak14, Or10ak8, Or10ak9, Or10j27, Or10j3, Or10p1, Or10p21, Or10u3, Or10x1, Or10x4, Or10z1, Or11i1, Or12j3, Or12j4, Or13a17, Or13a18, Or13a21, Or13a22, Or13a25, Or13a26, Or13a28, Or13p10, Or13p5, Or13p8, Or2ag1, Or2ag12, Or2ag13, Or2ag18, Or2ag1b, Or2ag2, Or2at4, Or2d2, Or2d3, Or4f14, Or4f14b, Or4f14d, Or4f47, Or4f4b, Or4f52, Or4f53, Or4f56, Or4f57, Or4f58, Or4f59, Or4f62, Or4g16, Or4g7, Or4k36, Or4k38, Or4k40, Or4k42, Or4k45, Or4k52, Or4k77, Or51a39, Or51a5, Or51a8, Or51aa5, Or51b4, Or51b6, Or51d1, Or51h1, Or52a20, Or52a24, Or52a5, Or52e19b, Or52e5, Or52e8, Or52e8b, Or52h9, Or52r1, Or52r1b, Or52z14, Or55b4, Or56a3, Or56a4, Or56b2, Or5p51, Or5p52, Or5p53, Or5p59, Or5p60, Or5p62, Or5p63, Or5p66, Or5p67, Or5p69, Or5p70, Or5p72, Or5p76, Or6b13, Or6c1b, Or6c202, Or6c207, Or6c208, Or6c210, Or6c211 (PMID 27312807)
- Or6c213, Or6c215, Or6c217, Or6c219, Or6c69, Or6c69b, Or6c70, Or6c8, Or6c8b, Or6k14, Or6k6, Or6k8, Or6n2, Or9k2, Or9k2b, Osbpl5, Oxct2b, P2rx2, Pak6, Pars2, Pcgf3, Pde2a, Pde6b, Pdha1, Pdzk1ip1, Pef1, Pfdn2, Pfdn4, Pfkfb4, Phf13, Phox2a, Pianp, Pigr, Pilra, Pilrb1, Pilrb2, Pir, Pkd1l2, Pla2g5, Plagl2, Plcb2, Plcb4, Plekhb1, Plod1, Plp1, Pofut1, Ppdpf, Ppm1j, Ppp1cc, Ppp1r1a, Ppp3ca, Ppy, Pramel5, Rbl1, Prcp, Prelp, Prex1, Prkaa2, Prmt8, Prrc2c, Psmd13, Psrc1, Ptges3l, Ptk6, Ptpn7, Ptpre, Ptprv, Rab4a, Rab6b, Rag2, Ralgapb, Ralgps2, Raly, Ranbp10, Rbbp8nl, Rd3, Rdh19, Rdh7, Rdh9, Ren1, Ren2, Ret, Retreg3, Rflna, Rgs5, Rhof, Rin3, Rnf123, Rnf216, Rnf6, Rps3, Rragc, Rrm1, Rspo4, Rundc1, Sbds, Sbk1, Scgb1c1, Scn4a, Scp2d1, Sctr, Sec14l1, Sec22c, Sema3f, Septin1, Septin9, Serpina1a, Serpina1c, Serpina1d, Serpina3j, Serpina3k, Serpina3m, Serpina4-ps1, Serpinb11, Sesn2, Mnmip1, Sh3kbp1, Shank2, Shisa4, Shisal2b, Sirpa, Sirt3, Slc15a1, Slc15a5, Slc17a9, Slc67a1, Slc23a2, Slc25a10, Slc2a1, Slc30a4, Slc32a1, Slc45a3, Slc4a8, Slc6a11, Slc6a20a, Slc7a5, Slc9a5, Slco2a1, Slpi, Slx1b, Smagp, Smg1, Smok3b, Smug1, Snhg10, Snord15a, Snrk, Sost, Sox18, Sp4 (PMID 27312807)
- Sp8, Spag4, Spo11, Sppl2c, Srek1ip1, Srgap3, Stag3, Stk24, Styk1, Sulf2, Susd5, Svs3a, Svs5, Svs6, Syn2, Syndig1, Synpo2, Tafa3, Tarbp2, Tbl2, Tbx6, Tcea3, Tcl1b3, Tctn2, Teddm1a, Tex13a, Tex35, Tex36, Tfap2e, Thap12, Thap3, Tmem115, Tmem121, Tmem208, Tmem37, Tmem63a, Tmem80, Tmsb15b1, Tmsb15l, Tmtc4, Tnfrsf14, Tnfrsf9, Tnnt3, Tns2, Toe1, Tpcn1, Tpst2, Trpc5, Trpm5, Trpv4, Tsc22d4, Tsix, Tsnaxip1, Tspan1, Tspan31, Tspyl2, Ttll3, Ttyh3, Tubg1, Txnl4b, Tyw1, Tyw3, Uckl1, Uckl1os, Uox, Usp12, Usp17la, Usp17lb, Usp17ld, Uvrag, Vac14, Vangl1, Vmn1r239-ps, Vmn1r41, Vmn2r10, Vmn2r121, Vmn2r13, Vmn2r17, Vmn2r9, Vps25, Vsx1, Vwa1, Wfdc13, Wfdc16, Wnk4, Wnt2b, Wnt3, Xist, Xylb, Ypel3, Zcchc14, Zdhhc7, Zfp316, Zfp362, Zfp385c, Zfp46, Zfp740, Zfp770, Zfp9, Zfp937, Zfp992, Zmpste24 (PMID 27312807)
- Bdnf, Grin2b (PMID 25385582)
- Eed, Ezh2 (PMID 36508816)
- Esr1, Igf2 (PMID 29161229)
- Mest, Plagl1 (PMID 30044229)
- Esr2 (PMID 31463084)
- Hand2 (PMID 30892605)
- Lalba (PMID 32946892)
- Myh7b (PMID 24433282)
- Slc12a5 (PMID 23440186)
- Wnt2 (PMID 30303745)

The compound results in decreased expression of protein:
- Actn1, Actn4, Actr2, Actr3, Ahcy, Ahsp, Akr1b1, Aldoa, Alox12, AMY2, Arf3, Arhgap1, Arhgap10, Arhgdia, Arhgdib, Arpc2, Arpc3, Arpc4, Atf6, Atic, B4galt1, Bin2, C1rl, Calm2, Cap1, Capzb, Cavin2, Cd44, Cd84, Celsr3, Ckb, Clic1, Cmpk1, Cnn2, Coro1a, Coro1c, Cotl1, Creg1, Cycs, Dld, Dnajb4, Eef1g, Ehd1, Ehd4, Eif5a, Eno1, Eno3, Enpep, Enpp5, Entpd5, Extl2, Fah, Fermt3, Flna, G6pdx, Gapdh, Gdi1, Gp6, Gpi1, Hexb, Hsp90aa1, Hspa8, Ilk, Kalrn, Lasp1, Layn, Ldha, Lifr, Lims1, Manf, Mapre1, Mpig6b, Msn, Myh9, Myl6, Myl9, Nme1, Nme2, Ovgp1, Parvb, Pcbp1, Pdia3, Pdia6, Pebp1, Pfn1, Pgam2, Pgk1, Pgls, Pgm2, Pls1, Prdx5, Ptges3, Pygb, Pygl, Rab11b, Rab27b, Ran, Rap1b, Rgs10, Rida, Rnase4, Rrbp1, Rsu1, Serpina3a, Serpina3c, Serpina3g, Serpinb1a, Sh3bgrl, Sh3bgrl3, Sord, Sptbn1, Stip1, Taldo1, Tkt, Tmprss13, Tmsb4x, Tpm2, Tpm3, Tpm4, Tpt1, Tuba1a, Tuba4a, Tubb1, Tubb2a, Txndc5, Uba1, Ube2k, Vcl, Vcp, Wdr1, Ywhae, Ywhah, Ywhaq, Ywhaz (PMID 35999755)
- Calr, Cdc42, Fdps, Hmgb1, Iah1, Klhl42, Krt1, Krt10, Krt16, Krt2, Krt76, Krt79, Lgals3, Lgals7, Mt2, Npc2, Nr2c2ap, P4hb, Pdia4, Pfkp, Pgam1, Pgm1, Pkm, Prkcsh, Rac1, Rpl21, Rpl28, Rps8, Sars1, Sdc4, Tmed9, Tox4, Tpi1, Tspan8 (PMID 26903627)
- Aprt, Casp3, Ccna2, Ccnd1, Ccne1, Cfl1, Dstn, Etfa, Etfb, Fabp5, Gars1, Gdi2, Hnrnph1, Hspd1, Immt, Mdh1, Myl12a, Padis1, Pcna, Ppia, Ppp1cb, Prdx1, Prdx3, Prdx4, Rbbp4, Rplp0, S100a6, Septin2, Tagln2, Uqcrc1, Vdac2 (PMID 24909818)
- Atp5f1a, mt-Co1, Hmox1, Mfn1, Ndufb8, Opa1, Sdhb, Sirt1, Uqcrc2 (PMID 36549428)
- Atp2b1, Atp7a, Heph, Slc31a1 (PMID 27690074)
- Cyp11a1, Cyp17a1, Mtnr1a, Sod2 (PMID 38440074)
- Fto, Gpx1, Nfe2l2, Nqo1 (PMID 36451259)
- Gper1, Prim1, Prim2, Tnp1 (PMID 36347119)
- Hsd17b3, Lhcgr, Srd5a2, Wt1 (PMID 25434310)
- Myc, Slc17a6, Spn, Wnt3a (PMID 37372067)
- Slc5a5, Tg, Tpo, Tshr (PMID 37487893)
- Slc7a11, Sqstm1, Wwtr1, Yap1 (PMID 38103660)
- Anxa7, Atp6v1a, Atp6v1b1 (PMID 28641223)
- Camk2d, Itpr1, Plcb4 (PMID 36656826)
- Catsper2, Catsper3, Tet1 (PMID 34953956)
- Cldn1, Ocln, Tjp1 (PMID 31394344)
- Dbn1, Map2, Mapt (PMID 32512148)
- Fshb, Kiss1, Lhb (PMID 32407858)
- Fth1, Gpx4, Sod1 (PMID 36153926)
- Gpbar1, Nr0b2, Nr1h4 (PMID 37211107)
- Grin1, Grin2a, Grin2b (PMID 20206181)
- Nucb2, Sgk1, Slc37a1 (PMID 28476547)
- S100g, Trpv5, Trpv6 (PMID 23142789)
- Slc2a1, Slc2a3, Slc2a4 (PMID 25637671)
- Ak1, Atp5f1b (PMID 28279065)
- Akt1, Insr (PMID 23376180)
- Alb, Set (PMID 22938446)
- Aqp5, Scnn1g (PMID 26283537)
- Bcl2l1, Vdr (PMID 38725370)
- Bmp15, Gdf9 (PMID 29958887)
- Catsper1, Catsper4 (PMID 27125968)
- Ccnb1, Cdk1 (PMID 36633214)
- Cebpa, Gys1 (PMID 26146954)
- Csf1r, Tlr2 (PMID 39522797)
- Ctnnb1, Wnt2 (PMID 30303745)
- Des, Scnn1a (PMID 29605410)
- Dlg4, Syn1 (PMID 23490186)
- Dnmt1, Dnmt3a (PMID 27502578)
- Furin, Ntrk1 (PMID 34655688)
- Gps1, Prpf4b (PMID 15215581)
- Hoxa10, Pgr (PMID 24769007)
- Hsd3b4, MTNR1BB (PMID 38538260)
- Hsp90b1, Hspa5 (PMID 21705745)
- Itgb3, Tro (PMID 26884915)
- Lyz1, Mki67 (PMID 35278557)
- Maoa, Muc2 (PMID 34082316)
- Mgll, Sycp3 (PMID 33802611)
- Mmp2, Ptgs2 (PMID 33930482)
- Myod1, Myog (PMID 29680376)
- Nfkbia, Ppargc1a (PMID 39260547)
- Nphs1, Nphs2 (PMID 24809654)
- Prm2, Tnp2 (PMID 31489793)
- 3BHSD (PMID 39239657)
- Acta2 (PMID 25862758)
- Actb (PMID 25772901)
- Apod (PMID 35341816)
- Ar (PMID 29778459)
- Avpr1a (PMID 34601267)
- Bche (PMID 29477810)
- Bcl2 (PMID 11906184)
- Bdnf (PMID 22484357)
- Boll (PMID 26863571)
- Camk2a (PMID 22981971)
- Cat (PMID 36432690)
- Cbs (PMID 34314248)
- Cdh1 (PMID 26026914)
- Cttn (PMID 16819149)
- Dnmt3b (PMID 23418087)
- Esr1 (PMID 12927369)
- Esr2 (PMID 12505546)
- Foxp3 (PMID 35357751)
- Gabra2 (PMID 25112706)
- Gria1 (PMID 23240141)
- Hand2 (PMID 27022677)
- Hnf1b (PMID 32623698)
- Ido1 (PMID 35343813)
- Il4 (PMID 12510852)
- Ins1 (PMID 26779933)
- Krt14 (PMID 40132786)
- Lalba (PMID 32946892)
- Lamp2 (PMID 34186417)
- Lcn2 (PMID 32926169)
- Mbp (PMID 15345905)
- Mfn2 (PMID 38021376)
- Nbn (PMID 33239236)
- Ndufab1 (PMID 37992956)
- Ndufb10 (PMID 35598803)
- Nr1d1 (PMID 33297044)
- Star (PMID 21182934)
- Syp (PMID 28089772)
- Tbx21 (PMID 20553123)
- Th (PMID 19481886)
- Tnc (PMID 23704952)
- Trpv2 (PMID 31566189)

The compound results in increased expression of protein:
- Abcf3, Capn6, Ccdc127, Ccdc91, Col15a1, Col3a1, Ctdp1, Cul4b, Dap3, Def6, Dido1, Dtd2, Eif2b5, Fgb, Gtf3c2, H2ac10, Hypk, Kcmf1, Lama5, Lpl, Mcmbp, Minpp1, Mov10, Mrps35, Naa30, Nhsl3, Nmd3, Odr4, Osbpl2, Pals2, Postn, Rab11fip5, Rad23a, Ralgapa1, Rb1, Rftn1, Rpp38, Senp3, Snrpe, Spg21, Stk24, Tfrc, Top1, Trim56, Tut7, Vtn, Wdr33, Zfp687 (PMID 26903627)
- Actr3, Aprt, Bcl2l11, Capza2, Ccna2, Ccnb1, Eef2, Etfa, Fabp5, Fkbp4, Gdi2, Idh3a, Immt, Mdh1, Myl12a, P4ha1, Prdx4, Vdac2 (PMID 24909818)
- Alpl, Got1, Gpt, Nlrp3, Nox4, Pla2g4a, Ptges2, Ptgs1 (PMID 39260547)
- Apoa4, Apoc1, Apoc2, B2m, Gsto1, Pcsk9, Serpina1e, Serpina7 (PMID 35999755)
- Cct5, Ddit3, Erh, Hbb-b1, Hsp90aa1, Ndrg2, Pdcd6, Sri (PMID 28641223)
- Abhd14b, Anxa6, Cpq, Hspa5, Krt9, Pdia4, Vcp (PMID 28279065)
- Acly, Fasn, G6pc1, Gck, Ins1, Scd1 (PMID 21932408)
- Atp5pb, Cyc1, Ndufs2, Ndufs8, Ndufv2, Opa1 (PMID 38021376)
- Atm, Cdk6, Chek1, Chek2, Trp53 (PMID 36633214)
- Cnr1, Ctnnb1, Ddx4, Magea4, Tjp1 (PMID 33802611)
- Creb1, Crh, Prkcd, Prkci, Prkcz (PMID 23545179)
- Actb, Pfn1, Rhoa, Rock2 (PMID 39527977)
- Adipoq, Cebpa, Map2k3, Pparg (PMID 26996129)
- Bag2, Hspb1, Impa1, S100a4 (PMID 15215581)
- Dnm1l, Mff, Mlkl, Ripk1 (PMID 36549428)
- Gapdh, Gpx4, Prdx5, Sdhb (PMID 25772901)
- Acaca, Acacb, Cyp7a1 (PMID 37211107)
- Acta2, Col1a1, Pecam1 (PMID 35051763)
- Ahr, Rela, Tlr4 (PMID 30275377)
- Aif1, Il6, Tnf (PMID 24824810)
- Apoa1, Dpp3, Vat1 (PMID 18418863)
- Atf6, Casp12, Xbp1 (PMID 38538260)
- Atp2a2, Pln, Slc8a1 (PMID 23418087)
- Calb2, Enpp2, Ttr (PMID 32926169)
- Casp3, Fas, Fasl (PMID 19193734)
- Ccnd1, Erbb3, Myc (PMID 32353937)
- Cd69, Chi3l1, Mmp9 (PMID 35752395)
- Cdkn1a, Map1lc3b, Trp53 (PMID 38725370)
- Cnr2, Daglb, Trpv1 (PMID 33256105)
- Csf3, Il5, Il9 (PMID 29161229)
- Fn1, Hmox1, Nqo1 (PMID 34281243)
- Il10, Il1a, Il1b (PMID 28500084)
- Il17a, Il21, Il23a (PMID 27693988)
- Acsl4, mt-Co2 (PMID 36153926)
- Agt, Nos3 (PMID 25103225)
- Arg1, Mrc1 (PMID 31143956)
- Atp6v0d2, Laptm4b (PMID 35479511)
- Bcl2, Casp8 (PMID 23900028)
- C3, C4b (PMID 38701888)
- Casp7, Casp9 (PMID 31201698)
- Cdkn1b, Tgfb1 (PMID 24809654)
- Cfd, Fabp4 (PMID 25068083)
- Cyp1a1, Gsta1 (PMID 16284450)
- Dnmt1, Flt1 (PMID 30303745)
- Dnmt3a, Dnmt3b (PMID 31532523)
- Esr2, Med1 (PMID 14664715)
- Gclc, Nfe2l2 (PMID 28796629)
- Grin1, Hdac2 (PMID 24333847)
- Hmgcr, Srebf2 (PMID 31470036)
- Ifng, Prl (PMID 12510852)
- INS, Pdx1 (PMID 28774890)
- Lep, Retn (PMID 27145005)
- Lhb, Lhcgr (PMID 38440074)
- Lpcat3, Pebp1 (PMID 38882385)
- Nanog, Sox2 (PMID 24090592)
- Nefh, Nefl (PMID 31574244)
- Nos2, Ptgs2 (PMID 30609183)
- Snai1, Vim (PMID 27480627)
- Trpv5, Trpv6 (PMID 30061528)
- Abl1 (PMID 35219798)
- Afp (PMID 26146954)
- Amh (PMID 28393075)
- Apod (PMID 37755785)
- App (PMID 26779933)
- Atf3 (PMID 32575098)
- Bax (PMID 11906184)
- Bmal1 (PMID 33297044)
- Cartpt (PMID 37675141)
- Casp1 (PMID 31551929)
- Ccl2 (PMID 25862758)
- Cdh1 (PMID 24769007)
- Cdh2 (PMID 37308018)
- Creb3 (PMID 33930482)
- Csn2 (PMID 32946892)
- Cxcl15 (PMID 31387175)
- Cyp11a1 (PMID 26209791)
- Cyp19a1 (PMID 21123812)
- Egr1 (PMID 25461906)
- Esr1 (PMID 12505546)
- Ezh2 (PMID 21761357)
- G0s2 (PMID 35341816)
- Gabra2 (PMID 25112706)
- Gata3 (PMID 20553123)
- Gfap (PMID 16684133)
- Gnrh1 (PMID 36508816)
- Gper1 (PMID 23274518)
- Gphn (PMID 28089772)
- Hexb (PMID 22446810)
- Hoxa10 (PMID 20181937)
- Hsp90b1 (PMID 11568360)
- Hspa1a (PMID 12460799)
- Il18 (PMID 32540565)
- Il4 (PMID 12709020)
- Ins2 (PMID 18446233)
- Irf5 (PMID 31108126)
- Irs1 (PMID 22470480)
- Itgam (PMID 25047101)
- Kiss1 (PMID 24403293)
- Mki67 (PMID 22875908)
- Mmp2 (PMID 28903498)
- Myd88 (PMID 33706241)
- Ncoa1 (PMID 17412439)
- Ngfr (PMID 34655688)
- Npc1l1 (PMID 37701206)
- Nr1h3 (PMID 31011801)
- Pcna (PMID 10965916)
- Pgr (PMID 15689538)
- Plin1 (PMID 38388800)
- Pou5f1 (PMID 23719110)
- Ppard (PMID 31319301)
- Ripk3 (PMID 32144343)
- Rorc (PMID 35357751)
- S100g (PMID 15509668)
- Slc2a4 (PMID 14707028)
- Socs3 (PMID 27176707)
- Sprr2a1 (PMID 23735658)
- Sqstm1 (PMID 34186417)
- Srebf1 (PMID 28483554)
- Syp (PMID 22981971)
- Tff1 (PMID 27721470)
- Trp63 (PMID 37690528)
- Vdac1 (PMID 36858637)
- Wdr5 (PMID 33022573)

The compound affects the expression of mRNA:
- Acsl3, Bcat1, Ccl17, Ccl2, Ccl5, Cx3cl1, Cxcl10, Fads1, Fads2, Fut2, G0s2, Hexa, Hmgcs2, Mmp14, Mmp9, Naga, Pank3, Prkaca, Ptgs2, Sod3, Tnfrsf1b, Tshr, Vcam1, Vnn3 (PMID 35341816)
- Akr1b8, Cers1, Chac1, Col1a1, Cp, Duxbl1, Eomes, H2ac13, Mlc1, Moap1, Myl4, Pakap, Prph, Robo3, Rspo3, Slc27a2, Tmprss2, Xlr5c, Zfp385b, Zfp600 (PMID 30951980)
- Ca6, Ccl20, Cxcl3, Dsc1, Egr4, Fry, Hcar2, Hpgd, Lcn2, Lgals12, Myh1, Myh2, Nebl, Npr3, Ostn, Plch2, Saa3, Slc26a7, Wfdc17 (PMID 27082013)
- Ear6, Fgfr2, Ipo7, Lmbr1, Myo1b, Pcdh19, Rtn3, Secisbp2, Sgms2, Slc25a5, Tceanc, Tgfbi, Tra2a, Zfr (PMID 26063408)
- Chkb, Chpt1, Cnp, Elovl1, Elovl6, Elovl7, Etnk2, Mbp, Mog, Pcyt1b, Pcyt2, Plp1, Selenoi (PMID 39742910)
- Adam25, Adar, Afp, Klc1, Nr2e3, Nr2f2, Nr6a1, Pbsn, Pgr, Tnnc2 (PMID 14967926)
- Dhcr7, Gnas, Htra2, Rtl1, Slc67a1, Tnfrsf22, Zim1 (PMID 21636974)
- Dnmt1, Dnmt3a, Esr1, Esr2, Esrrg (PMID 23716699)
- Fshb, Gnrhr, Lhb (PMID 22875908)
- Insig1, Mlxipl, Srebf2 (PMID 21932408)
- Abcg5, Cpt1a (PMID 27502578)
- Atf3, Lsm6 (PMID 25594700)
- Bcl2, Igfbp2 (PMID 26746108)
- Casp8, Gpx1 (PMID 26049153)
- mt-Co1, Cyp17a1 (PMID 28476547)
- Dlg4, Shank1 (PMID 31188430)
- H2bc11, H4c12 (PMID 36347119)
- Mirlet7b, Mirlet7f-1 (PMID 37761913)
- Muc1, Trpv5 (PMID 30061528)
- Pdk4, Prkcd (PMID 32926169)
- Acaca (PMID 32623698)
- Ascl2 (PMID 23593014)
- Bdnf (PMID 25385582)
- Cacna1i (PMID 25958630)
- Cyp11a1 (PMID 21182934)
- Cyp19a1 (PMID 28970132)
- Cyp51 (PMID 30566610)
- Fas (PMID 18359623)
- Hsd17b1 (PMID 30675821)
- Il4 (PMID 29248573)
- Mafb (PMID 36674557)
- Ngf (PMID 25205691)
- Npy (PMID 32960947)
- Pparg (PMID 39537008)
- Smim20 (PMID 30524225)
- Snap25 (PMID 29161229)
- Tgfa (PMID 32353937)

The compound affects the splicing of mRNA:
- Aasdh, AB124611, Abcd4, Actr5, Adck5, Aopep, Arhgef1, Arhgef18, Atg7, Brd8, Cant1, Ccm2l, Clk2, Cnppd1, Cops7b, Cox5b, Cpsf1, Cyp2d36-ps, Ddb2, Dmac2l, Evi5l, Fbxl20, Gapdh, Gcfc2, Gripap1, Helq, Hexd, Hpf1, Idi1, Il15ra, Ino80e, Ints11, Lmbr1l, Lzic, Man2c1, Map1lc3b, Mbd5, Mdm4, Med20, Mettl25b, Mettl3, Mfsd8, Mpzl1, Mthfsd, Nadk, Ncaph2, Nipa2, Nop56, Pacsin3, Pan2, Phf20l1, Phtf1, Plekhg3, Ppp2r2d, Prdm2, Prdx6, Prlr, Prrc2c, Pum2, Rcbtb2, Rnf170, Rnf6, Rnpepl1, Rtn3, Sec16b, Sgms1, Slc25a22, Snhg11, Snx24, Srrt, Srsf11, St6galnac6, Stard4, Taf6, Taok2, Tasor2, Thnsl2, Tmem143, Tmem179b, Tpd52l1, Ublcp1, Usp37, Wdr73, Xylb, Yipf2, Zbtb49, Zfp524, Zswim8 (PMID 37894381)

The compound results in increased phosphorylation of protein:
- Jak1, Jak2, Jak3, Pla2g4a, Stat1, Stat3 (PMID 30609183)
- Cfl1, Limk1, Mylpf (PMID 39527977)
- Eif2a, Eif2ak3, Ern1 (PMID 38538260)
- Erbb2, Erbb3, Igf1r (PMID 21988766)
- Irs1, Mapt (PMID 26779933)
- Lck, Src (PMID 35752395)
- Mapk1, Mapk3 (PMID 18521933)
- Mybpc3, Tnnt2 (PMID 31685870)
- Akt1 (PMID 15659569)
- Camk2a (PMID 25103225)
- Egfr (PMID 32353937)
- Eif2s1 (PMID 36670177)
- Esr1 (PMID 21813366)
- Esr2 (PMID 31551929)
- Frs2 (PMID 27022677)
- Gsk3b (PMID 26923231)
- Jun (PMID 26209791)
- Mapk14 (PMID 39260547)
- Mapk8 (PMID 32575098)
- Mtor (PMID 36858637)
- Rela (PMID 25047101)
- Yap1 (PMID 35219798)

The compound results in increased secretion of protein:
- Il17a, Il21, Il23a (PMID 32702508)
- Crp, INS (PMID 38042274)
- Hbegf, Tgfa (PMID 28703301)
- Ifng, Il4 (PMID 12711627)
- Il6, Tnf (PMID 25047101)
- Mmp2, Mmp9 (PMID 37414130)
- Tgfb1, Vegfa (PMID 35051763)
- Ccl2 (PMID 31108126)
- Il1b (PMID 30609183)
- Il22 (PMID 32911021)
- Ins1 (PMID 21705745)
- Lep (PMID 31820560)
- Lhb (PMID 32488702)

The compound results in increased activity of protein:
- CASP10, Casp8, Casp9 (PMID 31387175)
- Bax, Cxcl15 (PMID 33485121)
- Gpt, Oga (PMID 29477810)
- Mapk1, Mapk3 (PMID 24495410)
- Casp3 (PMID 16684133)
- Drd1 (PMID 16045194)
- Esr1 (PMID 18446233)
- Esr2 (PMID 31551929)
- Gper1 (PMID 24604882)
- Gpx1 (PMID 38042274)
- Ldha (PMID 36858637)
- Nos2 (PMID 31108126)
- Nr3c1 (PMID 19927138)
- Pparg (PMID 27273607)
- Xdh (PMID 31574244)

The compound affects the expression of protein:
- Bax, Bcl2, Trp53 (PMID 33509759)
- mt-Co1, Cyp17a1, Esr2 (PMID 28476547)
- Mlxipl, Srebf1, Srebf2 (PMID 21932408)
- Casq2, Dnmt3a (PMID 23418087)
- Esr1, Pgr (PMID 20599497)
- Ppara, Pparg (PMID 31319301)
- Casp9 (PMID 23900028)
- Cyp11a1 (PMID 21182934)
- Grin1 (PMID 23240141)
- Nfkbia (PMID 26512966)

The compound results in decreased activity of protein:
- Bcl2, Ccnd1, Ccnd2, Pcna (PMID 33485121)
- Cat, Sod1 (PMID 26376105)
- Ache (PMID 23871786)
- Alpl (PMID 23900028)
- Arg1 (PMID 31108126)
- Drd3 (PMID 16045194)
- Gsr (PMID 21840368)
- Maob (PMID 22760093)
- Ppara (PMID 30203046)

The compound results in decreased phosphorylation of protein:
- Akt1, Gsk3b, Insr, Irs1 (PMID 25637671)
- Creb1, Mapk1, Mapk3 (PMID 22484357)
- Prkaa1, Prkaa2 (PMID 36858637)
- Lat (PMID 35752395)
- Pln (PMID 31685870)

The compound affects the localization of protein:
- Esr1, Esr2 (PMID 20950447)
- Ahr (PMID 38200540)
- Ctnnb1 (PMID 26063408)
- Map1lc3a (PMID 35357751)
- Mmp9 (PMID 37414130)
- Park7 (PMID 23037695)
- Rela (PMID 18521933)
- Stat5a (PMID 32946892)

The compound results in decreased methylation of gene:
- Igf2r, Peg3 (PMID 22131059)
- a (PMID 20568270)
- Crtc1 (PMID 22484357)
- Gnas (PMID 30073950)
- H19 (PMID 22699882)
- Pnpla2 (PMID 35504408)
- Srebf2 (PMID 31470036)

The compound results in increased expression of:
- Cebpa, Fabp4, Pparg (PMID 26942597)
- Ins1, Lep (PMID 20488778)
- Fos (PMID 23274518)
- Srebf2 (PMID 25168180)
- Ucp1 (PMID 24726836)

The compound results in increased expression of protein alternative form:
- Cul4b, Pals2, Nmd3, Odr4, Postn, Ralgapa1, Spg21 (PMID 26903627)
- Xbp1 (PMID 36670177)

The compound results in increased cleavage of protein:
- Casp1, Parp1 (PMID 39260547)
- Casp3 (PMID 24905940)
- Casp7 (PMID 33771661)
- Casp9 (PMID 36549428)
- Kiss1 (PMID 36508816)
- Zp2 (PMID 28178360)

The compound results in increased expression of mRNA alternative form:
- Dcbld2, Mapk1, Pals2, Tbc1d20 (PMID 31020848)
- Ache (PMID 34655688)
- Rorc (PMID 32702508)

The compound results in increased methylation of gene:
- Eed, Ezh2 (PMID 30841672)
- H19-ICR (PMID 32488702)
- Ido1 (PMID 35343813)
- Igf2 (PMID 25807043)

The compound results in increased methylation of exon:
- Grb10, Pde10a, Pde4d (PMID 30044229)
- Esr1 (PMID 31463084)
- Lalba (PMID 32946892)

The compound affects the activity of protein:
- Ahr, Ar (PMID 18294747)
- Esr1 (PMID 21251949)
- Esr2 (PMID 17222059)

The compound results in decreased expression of:
- Casp3, Trp73 (PMID 25205691)
- Cyp11a1, Star (PMID 26975478)

The compound results in decreased methylation of intron:
- Phactr2, Snrpn (PMID 30044229)
- Fto (PMID 36469784)
- Hoxa10 (PMID 20181937)

The compound affects the methylation of intron:
- Gnas, Gnasas1, Pde10a, Snrpn (PMID 30044229)

The compound results in increased secretion of:
- Mir1298, Mir344b, Mir448, Mir466i (PMID 39886984)

The compound results in increased expression of protein modified form:
- Acly (PMID 21932408)

Compound: bisphenol A (MeSH C006780)
